Caption: Sialylation-mediated regulation of glycoprotein functions. Sialylation can (A) promote subcellular trafficking of secretory pathway glycoproteins, (B) regulate turnover and recycling of secreted and membrane proteins between cell surface and endocytic compartments, (C) change biophysical properties and activity of glycoproteins via effects on protein conformation, steric, and charge interactions, (D) affect binding to lectins (such as siglecs) and modify cell adhesion and cell-signaling events, and (E) provide charge-mediated repulsion (usually involving polySia modification). A schematic of Neu5Ac, the most common type of sialic acid in human cells, is shown in the middle (OR, attachment to an underlying glycan). A common biantennary N-glycan structure (or a polySia-modified N-glycan in (E)) illustrates an example of glycoprotein sialylation, with individual sugar residues shown by symbolic representation (blue square, GlcNAc; green circle, mannose; yellow circle, galactose; purplediamond, sialic acid). See text for detailed discussion. Modified from (52)
Paper: Sialylation in the nervous system: Functions and mechanisms. Kate Koles, et al. J Biol Chem. 2026 Apr;302(4). PMC13010963, F2
Pathway figure: Sialylation-mediated regulation of glycoprotein functions
